CREBL2
Organism: Homo sapiens
Identifier: O60519
Protein name: cAMP-responsive element-binding protein-like 2

Regulation collected from pathway and interaction resources:
1. hsa-miR-15a-5p targets the mRNA of CREBL2 [miRecords; PMID 18362358]
2. hsa-miR-16 targets the mRNA of CREBL2 [miRecords; PMID 18362358]

Intercellular roles and location: intracellular